Drug: Oxiperomide (USAN/INN)
KEGG drug D02676

Properties
* Formula: C20H23N3O2
* Exact mass: 337.1790
* Mol weight: 337.41

Efficacy
* Antipsychotic, Dopamine receptor antagonist

Pathways of the targets
* Neuroactive ligand-receptor interaction (hsa04080)
* Dopaminergic synapse (hsa04728)

Interactions
* DDI search

Class
* Neuropsychiatric agent
* DG01478  Dopamine antagonist

Classification
* Drug groups > Neuropsychiatric agent > DG01478  Dopamine antagonist
* Target-based classification of drugs > G Protein-coupled receptors > Rhodopsin family > Dopamine > DRD

Cross-references
* CAS: 5322-53-2
* PubChem: 17396845
* LigandBox: D02676
* J-GLOBAL: J7.970G
